Pathway: D-glucarate degradation
Organism: Pseudomonas putida (Arthrobacter siderocapsulatus)

Class: Carbohydrate acid metabolism

Sub-pathway: 2,5-dioxopentanoate from D-glucarate
Step 1 of 2: Glucarate dehydratase, gene gudD, UniProt P42206, EC 4.2.1.40
  D-glucarate = 5-dehydro-4-deoxy-D-glucarate + H2O [RHEA:14573]
  L-idarate = D-glucarate [RHEA:35619]
  Cofactors: Mg(2+)
  Function: Catalyzes the dehydration of D-glucarate or L-idarate to 5-keto-4-deoxy-D-glucarate (5-kdGluc) (By similarity). Also catalyzes the epimerization of D-glucarate and L-idarate, in vitro (By similarity).
  Evidence for the pathway: by similarity
Step 2 of 2: 5-dehydro-4-deoxyglucarate dehydratase, UniProt P42233, EC 4.2.1.41
  5-dehydro-4-deoxy-D-glucarate + H(+) = 2,5-dioxopentanoate + CO2 + H2O [RHEA:24608]
